RNA28S1 (Homo sapiens): relations recorded in Comparative Toxicogenomics Database

RNA28S1 is affected by silicon dioxide [PMID 22300531].